EC 1.1.1.436: lactate dehydrogenase (NAD+, ferredoxin) (BRENDA)
Reaction: Lactate + 2 NAD+ + 2 reduced ferredoxin [iron-sulfur] cluster = pyruvate + 2 NADH + 2 oxidized ferredoxin [iron-sulfur] cluster
Class: Oxidoreductases > Acting on the CH-OH group of donors > With NAD+ or NADP+ as acceptor
Synonyms: EC 1.3.1.110, electron bifurcating LDH/Etf complex, electron-confurcating lactate dehydrogenase/electron-transferring flavoprotein complex, Fdred-dependent lactate:NAD+ oxidoreductase, lactate dehydrogenase-EtfAB, lactate dehydrogenase-EtfAB complex, LctD, LctD-LctCB, Ldh-EtfAB complex, LDH/Etf complex, pyruvate-dependent NADH:Fdox oxidoreductase